Text mining of the figure suggests these Homo sapiens genes: ACTG2, SPTA1, ACTB, ACTC1, ACTG1, ACTA1, EPB41, TJP2, ACTA2, TJP1

Caption: Illustration of CLDN3 signaling in cells. CLDN3 is a tetraspanin transmembrane protein with both the N- and C-terminal domains oriented toward the cytoplasm. The two extracellular loop (EL) domains are shown across the cell membrane. CLDN3 combines with the PDZ-binding motif of ZO-1/ZO-2 through the “COOH-YV” sequence. CLDN3 is linked via the scaffolding ZO-1 to proteins of the cytoskeleton such as actin. ZO-1 could connect with ZO-2 through other PDZ-binding motifs.
Paper: Claudin-3 Inhibits Lung Squamous Cell Carcinoma Cell Epithelial-mesenchymal Transition and Invasion via Suppression of the Wnt/β-catenin Signaling Pathway. Juanjuan Che, et al. Int J Med Sci. 2018;15(4):339-351. PMC5835704, Figure 7
Pathway figure: Illustration of CLDN3 signaling in cells
